Pathway figure: Alteration in the Cerebrospinal Fluid Lipidome in Parkinson’s Disease: A Post-Mortem Pilot Study
Paper: Alteration in the Cerebrospinal Fluid Lipidome in Parkinson’s Disease: A Post-Mortem Pilot Study. Joaquín Fernández-Irigoyen, et al. Biomedicines. 2021 May;9(5):491. PMC8146703, F6
Candidate Homo sapiens genes, from OCR of the figure and alias matching: FAS, MAG, SCD, PC, AN, CS

Caption: Pathway localization of deregulated lipid species detected in post-mortem CSF in PD. (A) Biosynthetic pathway of n-3 and n-6 fatty acids, (B) de novo lipogenesis and (C) lipid biosynthesis. Delta-6 desaturase (Δ6D), Delta-5 desaturase (Δ5D), elongase (ELOVL), beta-oxidation (β-ox), cyclooxygenase-2 (COX-2), phospholipases (PL). Fatty acid synthase (FAS), long-chain elongase (LCE), stearoyl-CoA desaturase (SCD), Glycerol 3-phosphate (G3P), phosphatidic acids (PA), phosphatidylinositols (PI), lysophosphatidylinositols (LPI), acyl carnitines (AC), unesterified cholesterol (UC), cholesterol sulfate (CS), cholesteryl esters (CE), steroids (ST), phodphatidylserines (PS), phosphatidylglycerols (PG), lysophosphatidylglycerols (LPG), cardiolipins (CL), S-adenosylmethionine (SAMe). Red arrows indicate significant increments in CSF lipid levels (p < 0.05). Grey arrows indicate non-significant increments in CSF lipid levels (p > 0.05). Orange areas represent routes carried out at the mitochondrial level.
